DDX41 (DEAD (Asp-Glu-Ala-Asp) box polypeptide 41)
Signalling relations curated in SPIKE. Organism: Homo sapiens.

Interacts with: SLK [PMID 17474147]; MTTP [PMID 17474147]; FYN [PMID 17474147]; AHSA1 [PMID 17474147]; RNPS1 (Y2H) [PMID 17145710, 17353931]; ABL1 [PMID 17474147]; UBA1 (IP) [PMID 16713569]; CRK [PMID 17474147]